TBC1D7
Type: protein
Organism: Homo sapiens
Identifier: Q9P0N9
Protein name: TBC1 domain family member 7

Curated causal relations that act on it:
- AKT (protein family: AKT1, AKT2, AKT3) stabilizes TBC1D7 by phosphorylation at Ser124 (GKLPRSPsFPLEPDD).
  Evidence (PMID 30143532; Homo sapiens, HEK-293 cell): Sequence analysis identified a putative site for both Akt-mediated phosphorylation and 14-3-3 binding at Ser-124, and we found that Akt phosphorylates TBC1D7 at Ser-124. However, this phosphorylation had no effect on the binding of TBC1D7 to TSC1, but stabilized TBC1D7.